Reaction: water (CHEBI:15377) + Ala-Ser (CHEBI:73394) => L-serine (CHEBI:17115) + L-alanine (CHEBI:16977)

Catalytic residues:
- His63 (His63 in PDB 1wpo chain A, CATH 3.20.16.10): hydrogen bond acceptor, hydrogen bond donor, proton acceptor, proton donor
- His157 (His157 in PDB 1wpo chain A, CATH 3.20.16.10): electrostatic stabiliser, hydrogen bond acceptor, increase acidity, increase basicity
- Ser132 (Ser132 in PDB 1wpo chain A, CATH 3.20.16.10): covalently attached, hydrogen bond acceptor, hydrogen bond donor, nucleofuge, nucleophile, proton acceptor, proton donor
- Ser134 (Ser134 in PDB 1wpo chain A, CATH 3.20.16.10): hydrogen bond donor, increase acidity, increase basicity
- Arg166 (Arg166 in PDB 1wpo chain A, CATH 3.20.16.10): electrostatic stabiliser, hydrogen bond donor
- Arg165 (Arg165 in PDB 1wpo chain A, CATH 3.20.16.10), main-N: electrostatic stabiliser, hydrogen bond donor

Mechanism proposal 1 (rating 3 of 3): Herpesvirus protease uses a Ser-His-His catalytic triad. Ser 132 acts as a nucleophile to attack the peptide bond, while His 63 deprotonates the attacking serine residue. The resulting tetrahedral intermediate is stabilised by an oxyanion hole consisting of the backbone NH of Arg 165 and two water molecules positioned by the guanidinium group of Arg 166. Collapse of the tetrahedral intermediate with protonation of the departing amine by His 63 generates an acyl-enzyme intermediate. This is then hydrolysed by a water molecule that is deprotonated by His 63. His 157 functions to modify the pKa of His 63, although its effect of catalysis is much smaller than that of the aspartate in the classical Ser-His-Asp serine proteases.
Step 1. His63 deprotonates Ser132, which can then act as the nucleophile for attack on the carbonyl carbon of the substrate. This forms a tetrahedral intermediate that is stabilised by the oxyanion hole. Arg165 and Arg166 form the oxyanion hole. Arg165 forms a direct hydrogen bond to the oxyanion while Arg166 forms an indirect hydrogen bond involving water.
Step 2. The tetrahedral intermediate collapses and eliminates the new N-terminus of the protein, which is then protonated by His63.
Step 3. His63 deprotonates water, which can then act as the nucleophile for attack on the carbonyl carbon of the acyl-enzyme. This forms a tetrahedral intermediate that is stabilised by the oxyanion hole.
Step 4. The tetrahedral intermediate collapses and eliminates Ser132, which is then protonated by His63.
Chemical components: bimolecular nucleophilic addition, enzyme-substrate complex formation, intermediate terminated, overall product formed, native state of enzyme regenerated, hydrolysis, enzyme-substrate complex cleavage, unimolecular elimination by the conjugate base, intermediate collapse, overall reactant used, intermediate formation, proton transfer
References: (PMID:9558326); (PMID:7769716); (PMID:11371196); (PMID:8797829); (PMID:8805708); (PMID:12549906); (PMID:8805707); (PMID:16003488)

The enzyme is assemblin (EC 3.4.21.97), M-CSA entry 238. Reference protein: UL80 (P16753) of Human cytomegalovirus (strain AD169) (HHV-5) (Human herpesvirus 5).
Herpesviruses, such as human cytomegalovirus, are large double stranded DNA viruses that infect most species throughout the animal kingdom. They encode a protease that is essential for production of infectious virons: this enzyme catalyses the maturational processing of the herpesvirus assembly protein. Human cytomegalovirus (HCMV) protease is a serine protease (member of the peptidase S21 family) that is involved in the proteolytic processing of the assembly protein precursor during capsid maturation. CMV protease shares no sequence homology with classical serine proteases and contains a Ser-His-His catalytic triad, rather than the classical Ser-His-Asp/Glu. The mechanism, however, is much the same. HCMV protease is involved in autoproteolytic cleavage at two sites to produce an enzyme with full catalytic activity. The enzyme cleaves between Ala-Ala/Ser. HCMV protease exists in a monomer-dimer equilibrium, with the homodimer being active and the monomer not. HCMV protease is a potential antiviral drug target.
